Characterised fungal biosynthetic genes: erinacine A (FunBGCs)

Organism: Hericium erinaceus

Genes, in cluster order
- eriD (ARE72241.1; 1456 aa, +): ABC transporter EriD

References: PMID 28371074